# phosphoenolpyruvate phosphatase
EC 3.1.3.60
Class: Hydrolases > Acting on ester bonds > Phosphoric-monoester hydrolases
Systematic name: phosphoenolpyruvate phosphohydrolase
Also called: PEP phosphatase

[Reaction]
* phosphoenolpyruvate + H2O = pyruvate + phosphate

[Reactions in KEGG]
* Phosphoenolpyruvate + H2O <=> Pyruvate + Orthophosphate (R00208)

[Substrates]
* phosphoenolpyruvate; H2O

[Products]
* pyruvate; phosphate

[Comment]
* Also acts, but more slowly, on a wide range of other monophosphates.

[Orthologs]
* 2',3'-cyclic-nucleotide 2'-phosphodiesterase / phosphoenolpyruvate phosphatase (K24670)

[History]
* EC 3.1.3.60 created 1992

[References]
* Duff SM et al. Purification and Characterization of a Phosphoenolpyruvate Phosphatase from Brassica nigra Suspension Cells. Plant Physiol 90:734-41 (1989) PMID:16666836
* Malhotra OP and Kayastha AM. Chemical inactivation and active site groups of phosphoenolpyruvate-phosphatase from germinating mung beans (Vigna radiata). Plant Sci 65:161-170 (1989)
* Malhotra OP and Kayastha AM. Isolation and Characterization of Phosphoenolpyruvate Phosphatase from Germinating Mung Beans (Vigna radiata). Plant Physiol 93:194-200 (1990) PMID:16667434
